APOBEC3B-AS1 (Homo sapiens): relations recorded in Comparative Toxicogenomics Database

APOBEC3B-AS1 is affected by Lactic Acid [PMID 30851411]; aristolochic acid A [PMID 33212167]; triclosan [PMID 30510588].